# skr-12, Protein SKR-12 (Caenorhabditis elegans)

Lipid-related gene in the LIPID MAPS Proteome Database (LMP008256). Gene ID 178496. UniProt G5EGD5.

Synonyms: CELE_C52D10.6
GO process: ubiquitin-dependent protein catabolic process (IEA)
Domains: BTB/POZ_fold; E3_ubiquit_lig_SCF_Skp; Skp1_comp; Skp1_comp_POZ; Skp1_comp_dimer